Organism: Mus musculus

Ligands in cell-cell communication lists:
1. Sema3a (Semaphorin-3A): listed by CellChatDB v2, LIANA mouse consensus; SEMA3 signalling; secreted signaling; PMID 27533782
2. Sema3b (Semaphorin-3B): listed by CellChatDB v2, LIANA mouse consensus; SEMA3 signalling; secreted signaling; PMID 27533782
3. Sema3c (Semaphorin-3C): listed by CellChatDB v2, LIANA mouse consensus; SEMA3 signalling; secreted signaling; PMID 27533782
4. Sema3d (Semaphorin-3D): listed by CellChatDB v2, LIANA mouse consensus; SEMA3 signalling; secreted signaling; PMID 27533782
5. Sema4a (Semaphorin-4A): listed by CellChatDB v2, LIANA mouse consensus; SEMA4 signalling; cell-cell contact; PMID 27533782

Receptor: Nrp1+Plxna1